Regulator: LNX2
Type: protein
Organism: Homo sapiens
Identifier: Q8N448
Protein name: Ligand of Numb protein X 2

Targets:
- LNX2 destabilizes NUMB by polyubiquitination. PMID 26451611
- LNX2 destabilizes NUMB by ubiquitination. PMID 32714586